Possible Homo sapiens genes, matched automatically to the figure's text: DGKK, GCGR, H19, PLA2G2A, ELANE, PRLHR, MEOX2, HOXA9, NOTUM, FLT3, SELL, HPSE2, POSTN

Caption: Sex-specific transcriptional programs and perturbagen predictions in glioma. Schematic representation of sex-stratified molecular changes from low-grade glioma (LGG) to high-grade glioma (HGG, top) and glioblastoma (GBM, bottom). Within each comparison, the left hemisphere depicts female-specific changes, and the right hemisphere depicts male-specific changes. Upregulated (green) and downregulated (red) genes and pathways are shown alongside directional arrows. Discordant perturbagens predicted to reverse sex-specific transcriptional signatures are listed below each panel, along with associated mechanisms of action (MOAs). This framework highlights divergent molecular trajectories in male and female gliomas and prioritizes candidate drug classes for sex-informed therapeutic repurposing
Paper: Integrative Transcriptomic and Perturbagen Analyses Reveal Sex-Specific Molecular Signatures Across Glioma Subtypes. Madhu Vishnu Sankar Reddy Rami Reddy, et al. Cancers (Basel). 2026 Jan;18(1). PMC12784860, F5
Pathway figure: Sex-specific transcriptional programs and perturbagen predictions in glioma
